OMG (Homo sapiens): relations recorded in Comparative Toxicogenomics Database
Pathway Commons computed the links between genes from records about chemicals. Many just mean that two genes share a chemical or a treatment in the cited papers.

OMG is affected by 2-palmitoylglycerol [PMID 37199045]; 8-Br-cAMP [PMID 22079614]; CGP 52608 [PMID 28238834]; Delta(9)-tetrahydrocannabinol [PMID 29691375]; all-trans-retinoic acid [PMID 12875902, 31600526]; bisphenol A [PMID 18180321, 27685785]; calcitriol [PMID 12875902]; cyclosporin A [PMID 27989131]; malathion [PMID 37047231]; quercetin [PMID 15309432]; sodium dichromate [PMID 17685462].
OMG is in a complex with RORA.